Drug group: Pemetrexed
KEGG drug group DG00682

Class
  Antineoplastic
  DG02018  Antimetabolite
  DG01978  Folic acid analog

Members
  D07472  Pemetrexed (INN)  <US>
  D03828  Pemetrexed disodium (USAN)  <US>
  D06503  Pemetrexed sodium hydrate (JAN)  <JP/US>
  D10596  Pemetrexed sodium hemipentahydrate (JAN)  <JP/US>
  D11352  Pemetrexed tromethamine (USAN)
  D13147  Pemetrexed dipotassium heptahydrate  <US>

Comment
  ATC code: L01BA04
